# Transfer of adenosine: reactions of human microbiome metabolites

Source: MiMeDB, the Microbial Metabolites Database

## Reactions (main precursor => main product)
tuberculosinyl diphosphate => (13R)-Edaxadiene; enzyme: Tuberculosinyl adenosine transferase; found in 2 microbes, among them Mycobacterium tuberculosis; source RHEA
tuberculosinyl diphosphate => (13S)-Edaxadiene; enzyme: Tuberculosinyl adenosine transferase; found in 2 microbes, among them Mycobacterium tuberculosis; source RHEA
S-Adenosylmethionine => S-Adenosylhomocysteine; enzyme: Dimethyladenosine transferase; found in 8 microbes, among them Chaetomium thermophilum, Saccharomyces cerevisiae, Kluyveromyces lactis, Debaryomyces hansenii, Yarrowia lipolytica, Candida glabrata, Eremothecium gossypii, Schizosaccharomyces pombe; source RHEA